Reaction: NADH (MNXM10) + Iminoaspartate (MNXM1370457) + H(+) (MNXM1) = L-aspartate (MNXM1364497) + NAD(+) (MNXM8)
Mass and charge balanced.
Compounds:
- NADH (MNXM10; chebi:57945), C21H27N7O14P2, charge -2, SMILES NC(=O)C1=CN([C@@H]2O[C@H](COP(=O)([O-])OP(=O)([O-])OC[C@H]3O[C@@H](N4C=NC5=C4N=CN=C5N)[C@H](O)[C@@H]3O)[C@@H](O)[C@H]2O)C=CC1
- Iminoaspartate (MNXM1370457; seedM:cpd03470), C4H4NO4, charge -1, SMILES [NH3+]C(=CC(=O)[O-])C(=O)[O-]
- H(+) (MNXM1; mnx:PROTON), H, charge 1, SMILES [H+]
- L-aspartate (MNXM1364497; chebi:29991), C4H6NO4, charge -1, SMILES [NH3+][C@@H](CC(=O)[O-])C(=O)[O-]
- NAD(+) (MNXM8; chebi:57540), C21H26N7O14P2, charge -1, SMILES NC(=O)C1=CC=C[N+]([C@@H]2O[C@H](COP(=O)([O-])OP(=O)([O-])OC[C@H]3O[C@@H](N4C=NC5=C4N=CN=C5N)[C@H](O)[C@@H]3O)[C@@H](O)[C@H]2O)=C1

The same reaction in each source database:
- ModelSEED: NAD + L-Aspartate = NADH + H+ + Iminoaspartate

Names: L-aspartate:NAD+ oxidoreductase (deaminating); L-aspartateoxidase; R07410; aspartate dehydrogenase
EC numbers: 1.4.1.21 (aspartate dehydrogenase)
Source identifiers: ModelSEED rxn05119
MetaNetX MNXR198880
